Reaction: (R)-carnitine (MNXM1105737) [side 1] + (5Z,8Z,11Z,14Z)-eicosatetraenoate (MNXM1107770) [side 2] = (R)-carnitine (MNXM1105737) [side 2] + (5Z,8Z,11Z,14Z)-eicosatetraenoate (MNXM1107770) [side 1]
Mass and charge balanced. Transport between compartments.
Compounds:
- (R)-carnitine (MNXM1105737; chebi:16347), C7H15NO3, charge 0, SMILES C[N+](C)(C)C[C@H](O)CC(=O)[O-]
- (5Z,8Z,11Z,14Z)-eicosatetraenoate (MNXM1107770; chebi:32395), C20H31O2, charge -1, SMILES CCCCC/C=C\C/C=C\C/C=C\C/C=C\CCCC(=O)[O-]

The same reaction in each source database:
- BiGG: L-Carnitine [cytosol] + Arachidonic acid [endoplasmic reticulum] = Arachidonic acid [cytosol] + L-Carnitine [endoplasmic reticulum]

Names: Utilized transport

Source identifiers: BiGG r2507
MetaNetX MNXR106317
